Caption: Model for aggresome formation. Numbers indicate various steps in the aggresome biogenesis pathway and are explained in the Discussion. Membrane proteins are cotranslationally translocated to the membrane of the ER (1). Some molecules fold to adopt a maturation-competent conformation (1a). Others misfold and are dislocated from the ER membrane (2). Some proteins may escape the translocation machinery and be delivered directly to the cytoplasm (4). Dislocated, ubiquitinated, misfolded protein can either be rapidly degraded by cytosolic proteasomes (3) or aggregate (5 and 6). Because aggregates are difficult to unfold, they are likely to be slowly degraded by the proteasome (7a and 7b). Misfolded, aggregated protein is transported to the MTOC by MT where it becomes entangled with collapsed IF (8). In the absence of MT, protein aggregates coalesce at dispersed sites throughout the cytoplasm (8a). N, nucleus; Ubn, ubiquitin conjugates; +, orientation of MT in the cell.
Paper: Aggresomes: A Cellular Response to Misfolded Proteins . Jennifer A. Johnston, et al. J Cell Biol. 1998 Dec 28;143(7):1883-1898. PMC2175217, F8
Pathway figure: Model for aggresome formation
